Caption: A) The microtubular pool of PP2Ac is the target of MID1 activity, leading to its proteasomal-dependent degradation upon poly-ubiquitination (Blue circles). Since mTOR/Raptor association is dependent on PP2A, the degradation of the latter leads to an increased formation of the mTOR/Raptor complex, activating its signalling pathway (phosphorylated form, yellow circles). B) MID1 loss-of-function reduces PP2Ac degradation, leading to de-phosphorylation and decreased association of mTOR and Raptor, causing a drop of active mTORC1 complex formation and signalling. (For interpretation of the references to colour in this figure legend, the reader is referred to the web version of this article.)
Paper: The MID1 gene product in physiology and disease. Rossella Baldini, et al. Gene. ;747:144655-144655. PMC8011326, F2
Pathway figure: MID1 regulates mTORC1 signalling through PP2A
